Organism: Yersinia pseudotuberculosis serotype I (strain IP32953)

Member: L-rhamnose mutarotase, gene rhaM (YPTB0381), UniProt Q66FF7, EC 5.1.3.32
  alpha-L-rhamnose = beta-L-rhamnose [RHEA:25584]
  Location: Cytoplasm
  Function: Involved in the anomeric conversion of L-rhamnose.
  Evidence for the pathway: by sequence model

Pathway: L-rhamnose metabolism (carbohydrate metabolism) in Yersinia pseudotuberculosis serotype I (strain IP32953).
